Pathway figure: Pathway heat map of Sek biosynthetic pathway in E
Paper: Combined metabolome and transcriptome to analyze the regulatory network of key enzymes in the synthesis of senkirkine in Emilia sonchifolia. Jinli Yao, et al. BMC Plant Biol. 2025;25(NA). PMC12315316, F9

Caption: Pathway heat map of Sek biosynthetic pathway in E. sonchifolia
